A KEGG ortholog group

Reactions catalysed:
3'-Phosphoadenylyl sulfate + Chondroitin <=> Adenosine 3',5'-bisphosphate + Chondroitin 6-sulfate (R02181)
3'-Phosphoadenylyl sulfate + Dermatan <=> Adenosine 3',5'-bisphosphate + Dermatan 6'-sulfate (R07288)

Pathways:
Glycosaminoglycan biosynthesis - chondroitin sulfate / dermatan sulfate (map00532)

Functional classification:
KEGG Orthology (KO) > Brite Hierarchies > Protein families: metabolism > Glycosyltransferases
Enzymes > 2. Transferases > 2.8  Transferring sulfur-containing groups > 2.8.2  Sulfotransferases > 2.8.2.17  chondroitin 6-sulfotransferase
Glycosyltransferases > Unclassified > Sulfotransferases

The ortholog described above: chondroitin 6-sulfotransferase 7
KEGG ortholog K04743
Symbol: CHST7
EC: 2.8.2.17

Genes in model organisms:
Homo sapiens (human): CHST7
Mus musculus (house mouse): Chst7
Rattus norvegicus (rat): Chst7
Danio rerio (zebrafish): chst7

Cross-references:
GO: 0008459

References:
Kitagawa H et al. Molecular cloning and expression of a novel chondroitin 6-O-sulfotransferase. J Biol Chem 275:21075-80 (2000) doi:10.1074/jbc.M002101200
